MNXR159487: Transport of LysArgLeu, Extracellular

Reaction: PMF [side 1] + Lys-Arg-Leu [side 1] = PMF [side 2] + Lys-Arg-Leu [side 2]
Mass and charge balanced. Transport between compartments.

The same reaction in each source database:
- BiGG LYSARGLEUt (Transport of LysArgLeu, Extracellular): H+ [cytosol] + Lysyl-Arginyl-Leucine [cytosol] = H+ [extracellular] + Lysyl-Arginyl-Leucine [extracellular]
